HECA (Homo sapiens): relations recorded in Comparative Toxicogenomics Database
Gene-to-gene relations here were derived automatically, often by joining two papers through a shared chemical. They need not mean that one gene acts on the other.

HECA has its expression controlled by PPARA [PMID 19710929].
HECA is affected by (-)-epigallocatechin 3-gallate [PMID 22079256]; 17beta-estradiol [PMID 31614463]; Arsenic Trioxide [PMID 20458559]; aflatoxin B1 [PMID 21641981]; all-trans-retinoic acid [PMID 23724009]; aristolochic acid A [PMID 33212167]; benzo[a]pyrene [PMID 27901495]; copper(II) sulfate [PMID 19549813]; cyclosporin A [PMID 20106945]; disodium selenite [PMID 18175754]; ethyl methanesulfonate [PMID 23649840]; formaldehyde [PMID 23649840]; menadione [PMID 20044591]; methyl methanesulfonate [PMID 23649840]; ozone [PMID 35430440]; paracetamol [PMID 29067470]; perfluorooctane-1-sulfonic acid [PMID 27153767]; phenobarbital [PMID 19159669, 23091169]; pirinixic acid [PMID 19710929]; potassium chromate [PMID 22079256]; silicon dioxide [PMID 25895662]; sunitinib [PMID 31533062]; testosterone [PMID 33359661]; trichostatin A [PMID 24935251]; urethane [PMID 28818685].
HECA is affected by valproic acid [PMID 19101580, 23179753, 24935251, 25979313, 27188386, 29154799].